Promotion, ovarian adenomas leads to Promotion, Ovarian Cancer
Key event relationship 2829, AOP-Wiki
Upstream event: Promotion, ovarian adenomas
Downstream event: Promotion, Ovarian Cancer

Taxa (evidence): human (high), mice (high)
Life stages: Adult (high)
Sex: Female (high)

Part of:
- Hypothalamus estrogen receptors activity suppression leading to ovarian cancer via ovarian epithelial cell hyperplasia (AOP 440)

Description:
Ovarian tumors are abnormal mass of tissues grows on or in the ovaries of the aged females. Ovarian adenomas / cystadenomas are very common and benign type of tumors, which are found in epithelial tissues of the ovaries. Almost 60% of the ovarian tumors are due to the epithelial neoplasm (abnormal growth of tissue) of the ovary (Limaiem et al. 2022). Ovarian adenomas are classified into different categories such as serous cystadenoma, mucinous cystadenoma, endometrioid cystadenoma, clear cell cystadenoma and seromucinous systadenoma. Reports have shown that ovarian serous cystadenoma can turn progress to serous carcinoma (Cheng et al. 2004). Frequent mutations of two genes (BRAF and KRAS) are identified as the cause of the serous carcinoma.

Evidence collection:
Morphological features of the different ovarian adenomas in the epithelium tissue of adult female ovaries are distinct from the each other. Endometrial hyperplasia in the ovaries of the aged female frequently observed as a consequence of the high level of the estrogen activity in the stroma cells.
MacDonald et al., had shown androstenedione production rate and estrogen level in the postmenopausal woman are five-fold higher than the normally expected level. Increased androstenedione production rate leads towards the formation of mucinous cystadenocarcinoma in the stromal cells of the ovary (MacDonald et al. 1976). Pascal et al., had reported ovarian mucinous cystadenoma with distinct feature of luteinization of the stroma cells in a 32 year old female patient (Pascal and Grecco 1988). Epithelial neoplasma of the ovary classified as borderline ovarian tumors (BOT), which have separate distinguishing features than the carcinoma. Ovarian cystadenomas are benign neoplasms present in the epithelial tissues of the patients are also categorised as borderline ovarian tumors.

Weight of evidence:
Nishida et al., had reported the development of adenoma malignum of the uterine cervix associated with the mucinous carcinoma in a female patient (Nishida et al. 1991).
Goedhals et al., had reported development of ovarian mucinous carcinoma arising from the mucinous cystadenoma of the ovary in a 68 yr old female patient (Goedhals et al. 2008).
Smith et al., had shown with the help of immunohistochemistry the development of sebaceous adenoma arising within a benign ovarian mature cystic teratoma in a 52 yr old female patient (Smith et al. 2011).

Biological plausibility:
Cheng et al., had reported the sub-classification of Ovarian adenomas / cystadenoma based on the cell types such as serous cystadenoma, mucinous cystadenoma and endometrioid cystadenoma (Cheng et al. 2004). Possible molecular genetic alteration associated with the high grade serous and endometrioid cystadenoma are mutation in TP53 gene and dysfunction of BRCA1 and/or BRCA 2 gene. Whereas, low grade serous carcinoma or borderline serous cystadenoma occurred via activation of the RAS-RAF signaling pathway and frequent mutations in BRAF or KRAS genes. Mucinous cystadenoma is originated in germ cells and often related with mutation in KRES gene (Beroukhim et al. 2021). Only 2-4% of the ovarian tumors are accounted for the endometrioid cystadenoma (Tsukahara et al. 1982). Endometrioid cystadenoma is related to the mutations in CTNNB1 and PTEN gene (Bell 2005, Sanseverino et al. 2005, Wei et al. 2012).

Empirical evidence:
Compound class | Species | Study type | Dose | KER findings | Reference
Estrogen | women | In vivo | Increase in concentration of estrogen | Atypical hyperplasia of the endometrium | (Yamagata et al. 1989)
Estrogen | women | In Vitro | Increase in concentration of estrogen | Endometrial cancer by endometrial hyperplasia | (Goad et al. 2018)

Uncertainties and inconsistencies:
Balat et al., had reported the detection of unthreatened late pregnancy with a large mucinous cyst adenoma of the ovary in a female patient (Balat et al. 2002). Vidhale et al., had reported the detection of serous cystadenoma in the ovary, which is benign in nature (Vidhale et al. 2022). Mittal, et al., had reported the detection of benign type of mucinous cystadenoma in the ovary (Mittal et al. 2008).

Known modulating factors:
Modulating Factor (MF) | MF Specification | Effect(s) on the KER | Reference(s)
Not know | | |

Quantitative understanding:
Not enough data is available

Response-response relationship:
Horn et al., had evaluated the 74 cases of borderline ovarian tumors and shown that majority of the cases are belongs to the serous borderline ovarian tumors (60.8%), followed by the mucinous borderline ovarian tumors (25.7%). Adenoma in the borderline ovarian tumors was found in 86.5% cases. The report had suggested that the association of papillary tubal hyperplasia and salpingoliths with the borderline ovarian tumors (Horn et al. 2017).

Time scale:
Observed in months to years

Feedback loops:
Not known

Taxonomic applicability:
Observed in adult female (human) also in rodents.

References:
Balat, O., Kutlar, I., Erkilic, S., Sirikci, A., Aksoy, F. and Aydin, A. (2002) Unthreatened late pregnancy with a huge mucinous cyst adenoma of the left ovary: report of an unusual case. Eur J Gynaecol Oncol 23(1), 84-85.
Bell, D.A. (2005) Origins and molecular pathology of ovarian cancer. Mod Pathol 18 Suppl 2, S19-32.
Beroukhim, G., Ozgediz, D., Cohen, P.J., Hui, P., Morotti, R., Schwartz, P.E., Yang, H. and Vash-Margita, A. (2021) Progression of Cystadenoma to Mucinous Borderline Ovarian Tumor in Young Females: Case Series and Literature Review. J Pediatr Adolesc Gynecol 35(3), 359-367.
Cheng, E.J., Kurman, R.J., Wang, M., Oldt, R., Wang, B.G., Berman, D.M. and Shih, I.-M. (2004) Molecular genetic analysis of ovarian serous cystadenomas. Laboratory Investigation 84(6), 778-784.
Chodankar, R., Kwang, S., Sangiorgi, F., Hong, H., Yen, H.Y., Deng, C., Pike, M.C., Shuler, C.F., Maxson, R. and Dubeau, L. (2005) Cell-nonautonomous induction of ovarian and uterine serous cystadenomas in mice lacking a functional Brca1 in ovarian granulosa cells. Curr Biol 15(6), 561-565.
Dey, P., Nakayama, K., Razia, S., Ishikawa, M., Ishibashi, T., Yamashita, H., Kanno, K., Sato, S., Kiyono, T. and Kyo, S. (2022) Development of Low-Grade Serous Ovarian Carcinoma from Benign Ovarian Serous Cystadenoma Cells. Cancers (Basel) 14(6).
Goad, J., Ko, Y.-A., Kumar, M., Jamaluddin, M.F.B. and Tanwar, P.S. (2018) Oestrogen fuels the growth of endometrial hyperplastic lesions initiated by overactive Wnt/β-catenin signalling. Carcinogenesis 39(9), 1105-1116.
Goedhals, J., van der Merwe, J., Yazbek, V.A. and Beukes, C.A. (2008) Adenoma malignum-like mucinous ovarian carcinoma. Histopathology 53(3), 352-354.
Horn, L.C., Angermann, K., Hentschel, B., Einenkel, J. and Hohn, A.K. (2017) Frequency of papillary tubal hyperplasia (PTH), salpingoliths and transition from adenoma to borderline ovarian tumors (BOT): A systematic analysis of 74 BOT with different histologic types. Pathol Res Pract 213(4), 305-309.
Limaiem, F., Lekkala, M.R. and Mlika, M. (2022) Ovarian Cystadenoma.
MacDonald, P.C., Grodin, J.M., Edman, C.D., Vellios, F. and Siiteri, P.K. (1976) Origin of estrogen in a postmenopausal woman with a nonendocrine tumor of the ovary and endometrial hyperplasia. Obstet Gynecol 47(6), 644-650.
Mittal, S., Gupta, N., Sharma, A.K. and Dadhwal, V. (2008) Laparoscopic management of a large recurrent benign mucinous cystadenoma of the ovary. Arch Gynecol Obstet 277(4), 379-380.
Nishida, T., Ushijima, K., Oda, T., Sugiyama, T., Tsuji, Y., Imaishi, K. and Yakushiji, M. (1991) Minimal deviation adenocarcinoma (adenoma malignum) of the uterine cervix associated with mucinous ovarian carcinoma. Kurume Med J 38(4), 265-269.
Pascal, R.R. and Grecco, L.A. (1988) Mucinous cystadenoma of the ovary with stromal luteinization and hilar cell hyperplasia during pregnancy. Hum Pathol 19(2), 179-180.
Saloniemi, T., Lamminen, T., Huhtinen, K., Welsh, M., Saunders, P., Kujari, H. and Poutanen, M. (2007) Activation of androgens by hydroxysteroid (17beta) dehydrogenase 1 in vivo as a cause of prenatal masculinization and ovarian benign serous cystadenomas. Mol Endocrinol 21(11), 2627-2636.
Sanseverino, F., D'Andrilli, G., Petraglia, F. and Giordano, A. (2005) Molecular pathology of ovarian cancer. Anal Quant Cytol Histol 27(3), 121-124.
Smith, J., Crowe, K., McGaughran, J. and Robertson, T. (2011) Sebaceous adenoma arising within an ovarian mature cystic teratoma in Muir-Torre syndrome. Ann Diagn Pathol 16(6), 485-488.
Tsukahara, Y., Shiozawa, I., Sakai, Y., Ishii, J., Iwai, S. and Fukuta, T. (1982) Study on the histogenesis of ovarian tumors--with special reference to five clinical cases with common epithelial tumors detected during the preclinical stage. Nihon Sanka Fujinka Gakkai Zasshi 34(7), 959-965.
Vidhale, S.A., Chavarkar, S.P., Sudhamani, S. and Rao, R. (2022) Cholesterolosis of ovary associated with benign serous cystadenoma. Indian J Pathol Microbiol 65(2), 496-498.
Wei, X., Lu, Q.J., Sun, H.X., Qi, Y.F., Wang, J.O. and Cao, C.C. (2012) [Expression and significance of p-AKT, p-GSK3beta and beta-catenin in epithelial carcinoma of ovary]. Zhonghua Bing Li Xue Za Zhi 41(2), 86-90.
Yamagata, S., Yamamoto, K., Tsuchida, S., Kawamura, N., Matsumoto, Y., Ueki, S. and Sugawa, T. (1989) Estrogen production in epithelial tumors of the ovary--clinical and endocrinological study in postmenopausal women. Nihon Sanka Fujinka Gakkai zasshi 41(11), 1761-1768.